Organism: Homo sapiens

Regulation collected from pathway and interaction resources:
- Binding partners, no direction known: ZKSCAN8 [HINT, HuRI, IntAct; PMID 33961781, 32296183]; ZNF24 [HINT, HuRI, IntAct; PMID 33961781, 32296183]

Intercellular roles and location: intracellular

Target: ZNF444
Identifier: Q8N0Y2
Protein name: Zinc finger protein 444